Dextroamphetamine
Sus scrofa, Comparative Toxicogenomics Database, MeSH D003913

Effects on cell and tissue processes:
- Dextroamphetamine inhibits the reaction [Nicotine inhibits the reaction [15-Hydroxy-11 alpha,9 alpha-(epoxymethano)prosta-5,13-dienoic Acid results in increased vasoconstriction]], in Basilar Artery (PMID 27260673)
